Relations of Homo sapiens HCN3 in Comparative Toxicogenomics Database, through Pathway Commons
Gene-to-gene relations here were derived automatically, often by joining two papers through a shared chemical. They need not mean that one gene acts on the other.

HCN3 is affected by 2-methylcholine [PMID 21179406]; CGP 52608 [PMID 28238834]; Lactic Acid [PMID 30851411]; all-trans-retinoic acid [PMID 23724009]; aristolochic acid A [PMID 33212167]; atrazine [PMID 22378314]; benzo[a]pyrene [PMID 27901495]; cyclosporin A [PMID 25562108]; isotretinoin [PMID 20436886]; nickel atom [PMID 24768652, 25583101]; paracetamol [PMID 26690555]; sunitinib [PMID 31533062]; testosterone [PMID 33359661].
HCN3 is in a complex with RORA.